Functional cycle of the Ca2+-ATPase from the SERCA, with an indication of the steps that probably are subject to modulation by noncovalently bound ATP
Modulatory and catalytic modes of ATP binding by the calcium pump. Anne-Marie Lund Jensen, et al. EMBO J. 2006 Jun 7;25(11):2305-2314. PMC1478189, F1

Functional cycle of the Ca2+-ATPase from the SERCA, with an indication of the steps that probably are subject to modulation by noncovalently bound ATP. The upper part of the branched pathway for processing of the HnE2-ATP intermediate shows the classical scheme (binding of Ca2+ followed by binding of ATP), whereas the lower branch, retaining the previously bound ATP, shows a more direct pathway to the Ca2E1-ATP intermediate, that precedes phosphorylation of the ATPase.

Automatic matches of the figure's words to Homo sapiens gene names (unchecked): CES1, ATP8A2, SPAG11B, SPAG11A, GJA8, WDTC1
